Organism: Yersinia pestis

Sub-pathway: L-valine from pyruvate
Step 2 of 4: Ketol-acid reductoisomerase (NADP(+)), gene ilvC (YPO3888), UniProt Q8ZAC2, EC 1.1.1.86
  (2R)-2,3-dihydroxy-3-methylbutanoate + NADP(+) = (2S)-2-acetolactate + NADPH + H(+) [RHEA:22068]
  (2R,3R)-2,3-dihydroxy-3-methylpentanoate + NADP(+) = (S)-2-ethyl-2-hydroxy-3-oxobutanoate + NADPH + H(+) [RHEA:13493]
  Cofactors: Mg(2+)
  Evidence for the pathway: by sequence model
Step 3 of 4: Dihydroxy-acid dehydratase, gene ilvD (YPO3897), UniProt Q8ZAB3, EC 4.2.1.9
  (2R)-2,3-dihydroxy-3-methylbutanoate => 3-methyl-2-oxobutanoate + H2O [RHEA:24809]
  (2R,3R)-2,3-dihydroxy-3-methylpentanoate => (S)-3-methyl-2-oxopentanoate + H2O [RHEA:27694]
  Cofactors: [2Fe-2S] cluster, Mg(2+)
  Evidence for the pathway: by sequence model

Pathway: L-valine biosynthesis (amino-acid biosynthesis) in Yersinia pestis.
